MNXR130704: asparaginase

Reaction: Ile-Asn (MNXM126861) + H(+) (MNXM1) + H2O (WATER) = Isoleucyl-Aspartate (MNXM126862) + NH4(+) (MNXM729302)
Mass and charge balanced.
Compounds:
- Ile-Asn (MNXM126861; chebi:74063), C10H19N3O4, charge 0, SMILES CC[C@H](C)[C@H](N)C(=O)N[C@@H](CC(N)=O)C(=O)O
- H(+) (MNXM1; mnx:PROTON), H, charge 1, SMILES [H+]
- H2O (WATER; mnx:WATER), H2O, charge 0, SMILES [H]O[H]
- Isoleucyl-Aspartate (MNXM126862; chebi:177273), C10H18N2O5, charge 0, SMILES CCC(C)C(N)C(=O)NC(CC(=O)O)C(=O)O
- NH4(+) (MNXM729302; chebi:28938), H4N, charge 1, SMILES [H][N+]([H])([H])[H]
EC numbers: 3.5.1.1 (asparaginase)

The same reaction in each source database:
- SABIO-RK 11676: H2O + L-Isoleucyl-L-asparagine = NH3 + L-Isoleucyl-L-aspartate
